MNXR155787: Dihydroceramide desaturase(plasmodiumfalciparum)

Reaction: N-(hexadecanoyl)-sphing-4-enine (MNXM1092732) + NADPH (MNXM738702) = N-(hexadecanoyl)-sphinganine(dihydroceramide) (MNXM1092864) + NADP(+) (MNXM5)
Not balanced or not checked.
Compounds:
- N-(hexadecanoyl)-sphing-4-enine (MNXM1092732; biggM:crm_pf_18_1_16_0)
- NADPH (MNXM738702; chebi:57783), C21H26N7O17P3, charge -4, SMILES NC(=O)C1=CN([C@@H]2O[C@H](COP(=O)([O-])OP(=O)([O-])OC[C@H]3O[C@@H](N4C=NC5=C4N=CN=C5N)[C@H](OP(=O)([O-])[O-])[C@@H]3O)[C@@H](O)[C@H]2O)C=CC1
- N-(hexadecanoyl)-sphinganine(dihydroceramide) (MNXM1092864; biggM:dhcrm_pf_18_0_16_0)
- NADP(+) (MNXM5; chebi:58349), C21H25N7O17P3, charge -3, SMILES NC(=O)C1=CC=C[N+]([C@@H]2O[C@H](COP(=O)([O-])OP(=O)([O-])OC[C@H]3O[C@@H](N4C=NC5=C4N=CN=C5N)[C@H](OP(=O)([O-])[O-])[C@@H]3O)[C@@H](O)[C@H]2O)=C1

The same reaction in each source database:
- BiGG DHCRD1pf_18_0_16_0 (Dihydroceramide desaturase(plasmodiumfalciparum)): H+ + Nicotinamide adenine dinucleotide phosphate - reduced + N-(hexadecanoyl)-sphing-4-enine = Nicotinamide adenine dinucleotide phosphate + N-(hexadecanoyl)-sphinganine(dihydroceramide)
